pathway: Ether lipid metabolism

ModelSEED model template for fungi. Each reaction is followed by the functional roles that bring it into a model.

1-Alkenylglycerophosphocholine + Acyl-CoA <=> CoA + Plasmenylcholine (rxn06313; conditional)
ATP + 1-Alkyl-sn-glycerol <=> ADP + H+ + 1-Alkyl-sn-glycero-3-phosphate (rxn06601; conditional)
  requires: alkylglycerol kinase (EC 2.7.1.93)
Acetyl-CoA + 1-Alkyl-sn-glycero-3-phosphate <=> CoA + 2-Acetyl-1-alkyl-sn-glycero-3-phosphate (rxn06386; conditional)
H2O + 2-Acetyl-1-alkyl-sn-glycero-3-phosphate <=> Phosphate + 1-Alkyl-2-acetyl-sn-glycerol (rxn06385; conditional)
CDPcholine + 1-Alkyl-2-acetyl-sn-glycerol <=> CMP + H+ + 2-Acetyl-1-alkyl-sn-glycero-3-phosphocholine (rxn06652; conditional)
H2O + 2-Acetyl-1-alkyl-sn-glycero-3-phosphocholine <=> Acetate + H+ + 1-Alkyl-sn-glycero-3-phosphocholine (rxn03077; conditional)
Acetyl-CoA + 1-Alkyl-sn-glycero-3-phosphocholine <=> CoA + 2-Acetyl-1-alkyl-sn-glycero-3-phosphocholine (rxn02462; conditional)
  requires: 1-alkylglycerophosphocholine O-acetyltransferase (EC 2.3.1.67)
CDPcholine + 1-Alkenyl-2-acylglycerol <=> CMP + H+ + Plasmenylcholine (rxn06314; conditional)
1-Alkyl-sn-glycero-3-phosphocholine + Acyl-CoA <=> CoA + 1-Radyl-2-acyl-sn-glycero-3-phosphocholine (rxn06379; conditional)
H2O + 1-Radyl-2-acyl-sn-glycero-3-phosphocholine <=> Carboxylic acid + 1-Alkyl-sn-glycero-3-phosphocholine (rxn07264; conditional)
H2O + 2-Acyl-1-alkyl-sn-glycero-3-phosphate <=> Phosphate + 1-Alkyl-2-acylglycerol (rxn06610; conditional)
CDPethanolamine + 1-Alkyl-2-acylglycerol <=> CMP + H+ + 1-Alkyl-2-acylglycerophosphoethanolamine (rxn07100; conditional)
NADP + 1-Alkyl-sn-glycero-3-phosphate <=> NADPH + H+ + O-Alkylglycerone phosphate (rxn06663; conditional)
  requires: acylglycerone-phosphate reductase (EC 1.1.1.101)
Acyl-CoA + 1-Alkyl-sn-glycero-3-phosphate <=> CoA + 2-Acyl-1-alkyl-sn-glycero-3-phosphate (rxn06664; conditional)
Acyl-CoA + 1-Alkyl-2-acetyl-sn-glycerol <=> CoA + 1-O-Alkyl-2-acetyl-3-acyl-sn-glycerol (rxn06666; conditional)
1-Alkenylglycerophosphoethanolamine + Acyl-CoA <=> CoA + Plasmenylethanolamine (rxn06686; conditional)
H2O + Plasmenylethanolamine <=> Carboxylic acid + 1-Alkenylglycerophosphoethanolamine (rxn07256; conditional)
H2O + 1-Alkenylglycerophosphoethanolamine <=> H+ + Phosphoethanolamine + 1-(1-Alkenyl)-sn-glycerol (rxn07257; conditional)
H2O + Plasmenylethanolamine <=> H+ + Phosphoethanolamine + 1-Alkenyl-2-acylglycerol (rxn07258; conditional)
  requires: phospholipase C (EC 3.1.4.3)
Acyl-CoA + 1-(1-Alkenyl)-sn-glycero-3-phosphate <=> CoA + 2-Acyl-1-(1-alkenyl)-sn-glycero-3-phosphate (rxn07259; conditional)
H2O + 2-Acyl-1-(1-alkenyl)-sn-glycero-3-phosphate <=> Phosphate + 1-Alkenyl-2-acylglycerol (rxn07260; conditional)
CMP + H+ + Plasmenylethanolamine <=> CDPethanolamine + 1-Alkenyl-2-acylglycerol (rxn07261; conditional)
H2O + Plasmenylethanolamine <=> H+ + Aminoethanol + 2-Acyl-1-(1-alkenyl)-sn-glycero-3-phosphate (rxn07262; conditional)
Choline + Plasmenylethanolamine <=> Aminoethanol + Plasmenylcholine (rxn07263; conditional)
H2O + 1-Alkenylglycerophosphoethanolamine <=> H+ + Aminoethanol + 1-(1-Alkenyl)-sn-glycero-3-phosphate (rxn07265; conditional)
CDPcholine + 1-Alkyl-2-acylglycerol <=> CMP + H+ + 1-Radyl-2-acyl-sn-glycero-3-phosphocholine (rxn07266; conditional)